BANs of differentially expressed genes in common between cell lines
Networking of differentially expressed genes in human cancer cells resistant to methotrexate. Elisabet Selga, et al. Genome Med. 2009;1(9):83-83. PMC2768990, F2

BANs of differentially expressed genes in common between cell lines. The lists of common genes between both colon cancer cell lines, between both breast cancer cell lines, and among the other three cell lines studied (representative of pancreatic cancer, leukemia and osteosarcoma) were used to construct BANs with the Pathway Architect software. Expanded networks were constructed for each list - (a) colon cancer, (b) breast cancer and (c) the other three cell lines - by setting an advanced filter that included the categories of binding, expression, metabolism, promoter binding, protein modification and regulation (see legend). Only proteins are represented. Overlapping of the expression levels was also performed (red for overexpressed genes and green for underexpressed genes; translucent shading represents genes that were not in the list and were added by the program from the interactions database). The BANs show some node genes that were studied further (those with arrows pointing to them).

Automatic matches of the figure's words to Homo sapiens gene names (unchecked): FGF19, GLIPR1, LIPG, IFI16, DAB2, KRT17, FXYD3, DHFR, TAGLN, SNTB1, CADPS2, SLC26A2, PIK3R3, SSBP2
